Subunit: PPP6C
Organism: Homo sapiens

Complexes listed under this subunit:
Sap190p/Sit4p complex: PPP6C, PPP6R2, PPP6R3, PPP6R1 [Compleat; PMID 8649382]
HT_SC_Cluster75: PPP6C, PPP6R2, ARHGAP29, PPP6R3, DIS3L2, ARHGAP45, GMIP, PPP6R1 [Compleat]